# C1b-C1b:C2y+*-*+O2b:C2b-C2b
KEGG reaction class RC02936 (atom-type changes at the reaction centre, the different atoms and the matched atoms)

Substrate-product pairs:
* Phytyl diphosphate / 2-Phytyl-1,4-naphthoquinone

Reactions:
* Phytyl diphosphate + 2-Carboxy-1,4-naphthoquinone <=> 2-Phytyl-1,4-naphthoquinone + Diphosphate + CO2 (R12255)
